melamine
Homo sapiens, Comparative Toxicogenomics Database, MeSH C011907

Melamine results in increased expression of mRNA:
- CCL2, FN1, IL6, TGFB1, VCAM1 (PMID 22915474)

Melamine results in increased expression of protein:
- BAD, BAX, FN1, TGFB1 (PMID 22915474)

Melamine results in increased phosphorylation of protein:
- MAPK1, MAPK3, NFKBIA, RELA (PMID 22915474)

Melamine results in decreased expression of protein:
- BCL2, BCL2L1 (PMID 22915474)

Melamine results in increased cleavage of protein:
- CASP3, CASP9 (PMID 22915474)

Melamine results in increased activity of protein:
- CYP19A1 (PMID 32113805)

Interactions in context:
- 1,2-Dihydroxybenzene-3,5-Disulfonic Acid Disodium Salt inhibits the reaction [melamine results in increased expression of BAD protein] (PMID 22915474)
- manganese(III)-tetrakis(4-benzoic acid)porphyrin inhibits the reaction [melamine results in increased expression of BAD protein] (PMID 22915474)
- TGFB1 protein affects the reaction [melamine results in increased expression of BAD protein] (PMID 22915474)
- 1,2-Dihydroxybenzene-3,5-Disulfonic Acid Disodium Salt inhibits the reaction [melamine results in increased expression of BAX protein] (PMID 22915474)
- manganese(III)-tetrakis(4-benzoic acid)porphyrin inhibits the reaction [melamine results in increased expression of BAX protein] (PMID 22915474)
- TGFB1 protein affects the reaction [melamine results in increased expression of BAX protein] (PMID 22915474)
- 1,2-Dihydroxybenzene-3,5-Disulfonic Acid Disodium Salt inhibits the reaction [melamine results in increased cleavage of CASP3 protein] (PMID 22915474)
- manganese(III)-tetrakis(4-benzoic acid)porphyrin inhibits the reaction [melamine results in increased cleavage of CASP3 protein] (PMID 22915474)
- TGFB1 protein affects the reaction [melamine results in increased cleavage of CASP3 protein] (PMID 22915474)
- 1,2-Dihydroxybenzene-3,5-Disulfonic Acid Disodium Salt inhibits the reaction [melamine results in increased cleavage of CASP9 protein] (PMID 22915474)
- manganese(III)-tetrakis(4-benzoic acid)porphyrin inhibits the reaction [melamine results in increased cleavage of CASP9 protein] (PMID 22915474)
- TGFB1 protein affects the reaction [melamine results in increased cleavage of CASP9 protein] (PMID 22915474)
- 1,2-Dihydroxybenzene-3,5-Disulfonic Acid Disodium Salt inhibits the reaction [melamine results in increased expression of CCL2 mRNA] (PMID 22915474)
- 2-(2-amino-3-methoxyphenyl)-4H-1-benzopyran-4-one inhibits the reaction [melamine results in increased expression of CCL2 mRNA] (PMID 22915474)
- manganese(III)-tetrakis(4-benzoic acid)porphyrin inhibits the reaction [melamine results in increased expression of CCL2 mRNA] (PMID 22915474)
- SB 203580 inhibits the reaction [melamine results in increased expression of CCL2 mRNA] (PMID 22915474)
- SN50 peptide inhibits the reaction [melamine results in increased expression of CCL2 mRNA] (PMID 22915474)
- 1,2-Dihydroxybenzene-3,5-Disulfonic Acid Disodium Salt inhibits the reaction [melamine results in increased expression of FN1 mRNA] (PMID 22915474)
- 1,2-Dihydroxybenzene-3,5-Disulfonic Acid Disodium Salt inhibits the reaction [melamine results in increased expression of FN1 protein] (PMID 22915474)
- manganese(III)-tetrakis(4-benzoic acid)porphyrin inhibits the reaction [melamine results in increased expression of FN1 mRNA] (PMID 22915474)
- manganese(III)-tetrakis(4-benzoic acid)porphyrin inhibits the reaction [melamine results in increased expression of FN1 protein] (PMID 22915474)
- TGFB1 protein affects the reaction [melamine results in increased expression of FN1 mRNA] (PMID 22915474)
- TGFB1 protein affects the reaction [melamine results in increased expression of FN1 protein] (PMID 22915474)
- 1,2-Dihydroxybenzene-3,5-Disulfonic Acid Disodium Salt inhibits the reaction [melamine results in increased expression of IL6 mRNA] (PMID 22915474)
- 2-(2-amino-3-methoxyphenyl)-4H-1-benzopyran-4-one inhibits the reaction [melamine results in increased expression of IL6 mRNA] (PMID 22915474)
- manganese(III)-tetrakis(4-benzoic acid)porphyrin inhibits the reaction [melamine results in increased expression of IL6 mRNA] (PMID 22915474)
- SB 203580 inhibits the reaction [melamine results in increased expression of IL6 mRNA] (PMID 22915474)
- SN50 peptide inhibits the reaction [melamine results in increased expression of IL6 mRNA] (PMID 22915474)
- 1,2-Dihydroxybenzene-3,5-Disulfonic Acid Disodium Salt inhibits the reaction [melamine results in increased expression of TGFB1 mRNA] (PMID 22915474)
- 1,2-Dihydroxybenzene-3,5-Disulfonic Acid Disodium Salt inhibits the reaction [melamine results in increased expression of TGFB1 protein] (PMID 22915474)
- manganese(III)-tetrakis(4-benzoic acid)porphyrin inhibits the reaction [melamine results in increased expression of TGFB1 mRNA] (PMID 22915474)
- manganese(III)-tetrakis(4-benzoic acid)porphyrin inhibits the reaction [melamine results in increased expression of TGFB1 protein] (PMID 22915474)
- SN50 peptide inhibits the reaction [melamine results in increased expression of TGFB1 mRNA] (PMID 22915474)
- SN50 peptide inhibits the reaction [melamine results in increased expression of TGFB1 protein] (PMID 22915474)
- 1,2-Dihydroxybenzene-3,5-Disulfonic Acid Disodium Salt inhibits the reaction [melamine results in increased expression of VCAM1 mRNA] (PMID 22915474)
- 2-(2-amino-3-methoxyphenyl)-4H-1-benzopyran-4-one inhibits the reaction [melamine results in increased expression of VCAM1 mRNA] (PMID 22915474)
- manganese(III)-tetrakis(4-benzoic acid)porphyrin inhibits the reaction [melamine results in increased expression of VCAM1 mRNA] (PMID 22915474)
- SB 203580 inhibits the reaction [melamine results in increased expression of VCAM1 mRNA] (PMID 22915474)
- SN50 peptide inhibits the reaction [melamine results in increased expression of VCAM1 mRNA] (PMID 22915474)

Effects on cell and tissue processes:
- melamine results in increased glucuronosyltransferase activity, in Placenta (PMID 32113805)
- melamine results in increased glutathione transferase activity, in Placenta (PMID 32113805)
